Most enriched pathways after Foxa1 knockout in male bladders
Loss of FOXA1 Drives Sexually Dimorphic Changes in Urothelial Differentiation and Is an Independent Predictor of Poor Prognosis in Bladder Cancer. Opal L. Reddy, et al. Am J Pathol. 2015 May;185(5):1385-1395. PMC4419202, SF1

Most enriched pathways after Foxa1 knockout in male bladders. Ingenuity pathway analysis (IPA) identified inflammatory disease, inflammatory response, and cell cycle as the top network after Foxa1 knockout in male bladders. Genes associated with this pathway included Clec4d, Clec4e, Nos2, S100a8, Saa3, and Reg3g. In addition, IPA identified a potential role for Dmbt1, Kap, Retnla/b, and Serpine1, all which are implicated in tumorigenesis.

Possible Homo sapiens genes, matched automatically to the figure's text: KLF6, SERPINE1, BCR, TNFSF18, SLC25A19, TIE1, EOMES, ORM1
